S1a-S2a:*-C2c:C1b-C1b
KEGG reaction class RC01705 (atom-type changes at the reaction centre, the different atoms and the matched atoms)

Substrate-product pairs:
L-Cysteine / S-(Phenylacetothiohydroximoyl)-L-cysteine
Glutathione / S-(1,2-Dichlorovinyl)glutathione
L-Cysteine / S-(Indolylmethylthiohydroximoyl)-L-cysteine
L-Cysteine / S-(Hydroxyphenylacetothiohydroximoyl)-L-cysteine
L-Cysteine / S-Alkyl-thiohydroximate

Reactions:
(E)-Phenylacetaldoxime + L-Cysteine + NADPH + Oxygen + H+ <=> S-(Phenylacetothiohydroximoyl)-L-cysteine + NADP+ + 2 H2O (R10670)
Trichloroethene + Glutathione <=> S-(1,2-Dichlorovinyl)glutathione + Hydrochloric acid (R07100)
Indole-3-acetaldehyde oxime + L-Cysteine + NADPH + Oxygen + H+ <=> S-(Indolylmethylthiohydroximoyl)-L-cysteine + NADP+ + 2 H2O (R08168)
(E)-4-Hydroxyphenylacetaldehyde oxime + L-Cysteine + NADPH + Oxygen + H+ <=> S-(Hydroxyphenylacetothiohydroximoyl)-L-cysteine + NADP+ + 2 H2O (R10672)
(Z)-Phenylacetaldehyde oxime + L-Cysteine + NADPH + Oxygen + H+ <=> S-(Phenylacetothiohydroximoyl)-L-cysteine + NADP+ + 2 H2O (R08653)
(Z)-4-Hydroxyphenylacetaldehyde oxime + Oxygen + NADPH + L-Cysteine + H+ <=> S-(Hydroxyphenylacetothiohydroximoyl)-L-cysteine + NADP+ + 2 H2O (R08659)
Aldoxime + NADPH + Oxygen + L-Cysteine + H+ <=> S-Alkyl-thiohydroximate + NADP+ + 2 H2O (R08685)

Orthologs:
glutathione S-transferase [EC:2.5.1.18] (K00799)
prostaglandin-H2 D-isomerase / glutathione transferase [EC:5.3.99.2 2.5.1.18] (K04097)
aromatic aldoxime N-monooxygenase [EC:1.14.14.45] (K11818)
glutathione S-transferase kappa 1 [EC:2.5.1.18] (K13299)
glutathione S-transferase P [EC:2.5.1.18] (K23790)
